Methylglyoxal degradation in Aeromonas salmonicida (strain A449)

Class: Secondary metabolite metabolism

Sub-pathway: (R)-lactate from methylglyoxal
Step 2 of 2: Hydroxyacylglutathione hydrolase, gene gloB (ASA_2790), UniProt A4SPI6, EC 3.1.2.6
  an S-(2-hydroxyacyl)glutathione + H2O = a 2-hydroxy carboxylate + glutathione + H(+) [RHEA:21864]
  Cofactors: Zn(2+)
  Function: Thiolesterase that catalyzes the hydrolysis of S-D-lactoyl-glutathione to form glutathione and D-lactic acid.
  Evidence for the pathway: by sequence model
